Reaction class: C1a-C2a:*-*:C1c-C2b; C1c-C2b:O1a-*:C1a+C8y-C2a+C8y
KEGG reaction class RC02412 (atom-type changes at the reaction centre, the different atoms and the matched atoms)

[Substrate-product pairs]
Chlorophyllide / 3-Hydroxyethylchlorophyllide a
3-Vinylbacteriochlorophyllide a / 3-Hydroxyethylbacteriochlorophyllide a
8-Ethyl-12-methyl-3-vinylbacteriochlorophyllide d / 8-Ethyl-12-methylbacteriochlorophyllide d
Bacteriochlorophyllide d / 3-Vinyl bacteriochlorophyllide d
8,12-Diethyl-3-vinylbacteriochlorophyllide d / 8,12-Diethylbacteriochlorophyllide d
12-Ethyl-8-propyl-3-vinylbacteriochlorophyllide d / 12-Ethyl-8-propylbacteriochlorophyllide d
12-Ethyl-8-isobutyl-3-vinylbacteriochlorophyllide d / 12-Ethyl-8-isobutylbacteriochlorophyllide d

[Reactions]
3-Vinylbacteriochlorophyllide a + H2O <=> 3-Hydroxyethylbacteriochlorophyllide a (R09054)
Chlorophyllide + H2O <=> 3-Hydroxyethylchlorophyllide a (R09059)
Bacteriochlorophyllide d <=> 3-Vinyl bacteriochlorophyllide d + H2O (R11506)
8-Ethyl-12-methyl-3-vinylbacteriochlorophyllide d + H2O <=> 8-Ethyl-12-methylbacteriochlorophyllide d (R11510)
8,12-Diethyl-3-vinylbacteriochlorophyllide d + H2O <=> 8,12-Diethylbacteriochlorophyllide d (R11511)
12-Ethyl-8-propyl-3-vinylbacteriochlorophyllide d + H2O <=> 12-Ethyl-8-propylbacteriochlorophyllide d (R11512)
12-Ethyl-8-isobutyl-3-vinylbacteriochlorophyllide d + H2O <=> 12-Ethyl-8-isobutylbacteriochlorophyllide d (R11513)

[Pathways]
Porphyrin metabolism (rn00860)
Biosynthesis of secondary metabolites (rn01110)

[Orthologs]
3-vinyl bacteriochlorophyllide hydratase [EC:4.2.1.165] (K11336)
3-vinyl bacteriochlorophyllide hydratase [EC:4.2.1.169] (K13603)
